# ABCG1
Organism: Homo sapiens
Identifier: P45844
Protein name: ATP-binding cassette sub-family G member 1

Regulation collected from pathway and interaction resources:
NR1H3 (Oxysterols receptor LXR-alpha) induces transcription of ABCG1 [DoRothEA-A, ExTRI, GEREDB, GOA, HOCOMOCO, HTRI, HTRIdb, NTNU.Curated, ReMap, TFactS, TRRUST, DoRothEA confidence A; PMID 11149950, 11500512, 12198243, 14726413, 15292368, 15949682, 16141411, 16680026, 16803904, 17005185, 18580406, 18925943, 19258656, 19342446, 19588995, 20139031, 20385932, 20395595, 20419060, 20570635, 20811644, 22367754, 24603323]
NR1H2 (Oxysterols receptor LXR-beta) induces transcription of ABCG1 [ExTRI, GEREDB, ReMap, TFactS, TRRUST, DoRothEA confidence A; PMID 15292368, 15831500, 16141411, 19258656]
E2F4 (Transcription factor E2F4) regulates transcription of ABCG1 [HTRIdb, JASPAR, RegNetwork, TRED, DoRothEA confidence C; PMID 17531812]
FOXP3 (Forkhead box protein P3) regulates transcription of ABCG1 [HTRIdb; PMID 20554955]
RXRB (Retinoic acid receptor RXR-beta) induces transcription of ABCG1 [HTRI, HTRIdb, DoRothEA confidence D; PMID 11500512]
hsa-miR-128a targets the mRNA of ABCG1 [miRTarBase; PMID 23990020]
hsa-miR-129 targets the mRNA of ABCG1 [miRTarBase; PMID 25344911]
hsa-miR-320b targets the mRNA of ABCG1 [miRTarBase; PMID 33536383]
Small molecules without a cited paper, each acts on ABCG1: 3385, 60838 [CancerDrugsDB]
Binding partners, no direction known: ABCG1 [HINT, HPRD; PMID 34404721, 34461069, 35081353, 16870176]

Intercellular roles and location: extracellular, intracellular, plasma membrane, receptor, transmembrane, transporter